Drug group: Sufentanil
KEGG drug group DG00793

Class:
  Neuropsychiatric agent
  DG02030  Anesthetics
  DG02027  General anesthetics
  DG02026  Opioid anesthetics
  DG01564  Opioid receptor agonist
  DG01563  mu-Opioid receptor agonist
  Analgesic
  DG01984  Opioid analgesics

Members:
  D05938  Sufentanil (USAN/INN)
  D00845  Sufentanil citrate (USP)  <US>

Comment:
  ATC code: N01AH03
